cmtBA-yggPF-fumE-yggC
Escherichia coli K-12 MG1655, RegulonDB 14.5

Location: 3073976-3079330, reverse strand
Promoter sequences: the transcription start is the capital letter

Genes in order:
1. cmtB (b2934): mannitol-specific PTS enzyme IIA component CmtB
2. cmtA (b2933): mannitol-specific PTS enzyme IICB component CmtA
3. yggP (b4465): putative zinc-binding dehydrogenase YggP
4. yggF (b2930): fructose 1,6-bisphosphatase YggF
5. fumE (b2929): fumarase E
6. yggC (b2928): P-loop NTPase domain-containing protein YggC

Transcription units:
- cmtB, cmtA, yggP, yggF, fumE, yggC. Weak evidence.
- fumE, yggC, from promoter fumEp. Unrated evidence.
